Organism: Mycobacterium tuberculosis (strain ATCC 25177 / H37Ra)

Sub-pathway: pyridoxal 5'-phosphate from pyridoxamine 5'-phosphate
Step 1 of 1: Pyridoxine/pyridoxamine 5'-phosphate oxidase, gene pdxH (MRA_2635), UniProt A5U5V8, EC 1.4.3.5
  pyridoxamine 5'-phosphate + O2 + H2O = pyridoxal 5'-phosphate + H2O2 + NH4(+) [RHEA:15817]
  pyridoxine 5'-phosphate + O2 = pyridoxal 5'-phosphate + H2O2 [RHEA:15149]
  Cofactors: FMN
  Evidence for the pathway: by sequence model

Sub-pathway: pyridoxal 5'-phosphate from pyridoxine 5'-phosphate
Step 1 of 1: Pyridoxine/pyridoxamine 5'-phosphate oxidase, gene pdxH (MRA_2635), UniProt A5U5V8, EC 1.4.3.5
  pyridoxamine 5'-phosphate + O2 + H2O = pyridoxal 5'-phosphate + H2O2 + NH4(+) [RHEA:15817]
  pyridoxine 5'-phosphate + O2 = pyridoxal 5'-phosphate + H2O2 [RHEA:15149]
  Cofactors: FMN
  Function: Catalyzes the oxidation of either pyridoxine 5'-phosphate (PNP) or pyridoxamine 5'-phosphate (PMP) into pyridoxal 5'-phosphate (PLP).
  Evidence for the pathway: by sequence model

Pathway: pyridoxal 5'-phosphate salvage (cofactor metabolism) in Mycobacterium tuberculosis (strain ATCC 25177 / H37Ra).
